MNXR120688: reaction in the MetaNetX namespace

Reaction: NADH + (2S,3R)-2-[(2-aminophenyl)amino]-3-carboxy-3-oxopropanoate + H(+) = (2S,3R)-2-[(2-aminophenyl)amino]-3-carboxy-3-hydroxypropanoate + NAD(+)
Mass and charge balanced.
Compounds:
- NADH (MNXM10; chebi:57945), C21H27N7O14P2, charge -2, SMILES NC(=O)C1=CN([C@@H]2O[C@H](COP(=O)([O-])OP(=O)([O-])OC[C@H]3O[C@@H](N4C=NC5=C4N=CN=C5N)[C@H](O)[C@@H]3O)[C@@H](O)[C@H]2O)C=CC1
- (2S,3R)-2-[(2-aminophenyl)amino]-3-carboxy-3-oxopropanoate (MNXM163959; metacycM:CPD-18545), C10H8N2O5, charge -2, SMILES NC1=C(N[C@H](C(=O)[O-])C(=O)C(=O)[O-])C=CC=C1
- H(+) (MNXM1; mnx:PROTON), H, charge 1, SMILES [H+]
- (2S,3R)-2-[(2-aminophenyl)amino]-3-carboxy-3-hydroxypropanoate (MNXM163958; metacycM:CPD-18537), C10H10N2O5, charge -2, SMILES NC1=C(N[C@H](C(=O)[O-])[C@@H](O)C(=O)[O-])C=CC=C1
- NAD(+) (MNXM8; chebi:57540), C21H26N7O14P2, charge -1, SMILES NC(=O)C1=CC=C[N+]([C@@H]2O[C@H](COP(=O)([O-])OP(=O)([O-])OC[C@H]3O[C@@H](N4C=NC5=C4N=CN=C5N)[C@H](O)[C@@H]3O)[C@@H](O)[C@H]2O)=C1
EC numbers: 1.1.1

The same reaction in each source database:
- MetaCyc RXN-17145: (2S,3R)-2-[(2-aminophenyl)amino]-3-carboxy-3-hydroxypropanoate + NAD+ => (2S,3R)-2-[(2-aminophenyl)amino]-3-carboxy-3-oxopropanoate + NADH + H+
- ModelSEED rxn46154: NAD + (2S,3R)-2-[(2-aminophenyl)amino]-3-carboxy-3-hydroxypropanoate = NADH + H+ + (2S,3R)-2-[(2-aminophenyl)amino]-3-carboxy-3-oxopropanoate
